A compound

[Properties]
  Formula: C8H8O2
  Exact mass: 136.0524
  Mol weight: 136.15

[Reactions]
  Styrene-cis-2,3-dihydrodiol + NAD+ <=> this compound + NADH + H+ (R05354, EC 1.3.1.19)
  this compound + Oxygen <=> 2-Hydroxy-6-oxoocta-2,4,7-trienoate (R05404, EC 1.13.11.2)

[Pathways]
  Styrene degradation (map00643)
  Metabolic pathways (map01100)
  Microbial metabolism in diverse environments (map01120)
  Degradation of aromatic compounds (map01220)

Name of this compound: 3-Vinylcatechol
KEGG compound C07085

[Cross-references]
  PubChem: 9296
  ChEBI: 27739
  J-GLOBAL: J808.688E
